estradiol 3-benzoate
Gallus gallus, Comparative Toxicogenomics Database, MeSH C074283

Estradiol 3-benzoate binds to protein:
- ESR1 (PMID 11162928)
